Relations of Homo sapiens FAM83A in PhosphoSitePlus, through Pathway Commons

FAM83A has its phosphorylation controlled by BLK [PMID 19835603, 25159151, 36797256].